SST1 receptor
Class: G protein-coupled receptor
Family: Somatostatin receptors
Genes: human SSTR1; mouse Sstr1; rat Sstr1

Ligands:
1. Endogenous: CST-17 [CORT] (agonist, full agonist; pKi 9.1-9.6; human; PMID 9650799, 10598788, 15333679)
2. Endogenous: SRIF-14 [SST|Sst|Sst] (agonist, full agonist; pKi 8.6-9.5; human; PMID 9784130, 8769372, 9650799, 10598788, 9600011, 15333679, 7988476, 11520208, 9724791)
3. Endogenous: SRIF-14 [SST|Sst|Sst] (agonist, full agonist; pIC50 8.4; rat; PMID 9166718)
4. Endogenous: SRIF-28 [SST|Sst|Sst] (agonist, full agonist; pKi 8.6-9.4; human; PMID 8769372, 9650799, 10598788, 9600011, 15333679, 7988476)
5. Approved drug: pasireotide (agonist, full agonist; pIC50 8.0; human; PMID 15477717)
6. BIM 23050 (agonist, full agonist; pIC50 6.4; human; PMID 8100350)
7. BIM 23052 (agonist, full agonist; pKi 8.2-8.6; human; PMID 8769372, 9650799, 10598788)
8. CGP 23996 (agonist, full agonist; pKi 8.3-8.4; human; PMID 8769372, 9650799, 10598788)
9. CH 275 (agonist, full agonist; pIC50 7.3; rat; PMID 9166718)
10. CH 275 (agonist, full agonist; pIC50 8.3-8.7; human; PMID 9600011)
11. Des-AA1,2,5,12,13-[D-Trp8]SRIF (agonist, full agonist; pIC50 8.3; human; PMID 15658865)
12. Des-AA1,5-[Tyr2,D-Trp8,IAmp9]SRIF (agonist, full agonist; pIC50 7.8; human; PMID 15658865)
13. Des-AA5-[D-Trp8]SRIF (agonist, full agonist; pIC50 8.9-9.1; human; PMID 15658864)
14. Des-Ala1,2,5-[D-Trp8,IAmp9]SRIF (agonist, full agonist, selective; pIC50 7.5; human; PMID 15658864)
15. KE 108 (agonist, full agonist; pIC50 8.6; human; PMID 12450568)
16. L-362,855 (agonist, full agonist; pKi 6.1-6.2; human; PMID 9650799, 10598788)
17. L-797,591 (agonist, full agonist, selective; pKi 8.8; human; PMID 9784130)
18. L-817,818 (agonist, full agonist; pKi 8.5; human; PMID 9784130)
19. NC 4-28B (agonist, full agonist; pKi 7.4; human; PMID 7988476)
20. [125I]CGP 23996 (agonist, full agonist; pKd 8.9-9.6; human; PMID 8100350, 10598788)
21. [125I]LTT-SRIF-28 (agonist, full agonist; pKd 8.8; human; PMID 9784130)
22. [125I]LTT-SRIF-28 (agonist, full agonist; pKd 10.0; human; PMID 9650799, 10598788)
23. [125I]Tyr10-CST14 (agonist, full agonist; pKd 10.0; human; PMID 9650799, 10598788)
24. [125I]Tyr11-SRIF-14 (agonist, full agonist; pKd 9.2; mouse; PMID 8769370)
25. cortistatin-14 [Cort|Cort] (agonist, full agonist; pKi 7.7-9.1; human; PMID 9650799, 10598788)
26. cyclo(7-12) Des-AA1,2,5-[Glu7,D-Trp8,IAmp9,m-I-Tyr11,hhLys12]SRIF (agonist, full agonist; pIC50 8.2; human; PMID 15658865)
27. BIM 23454 (antagonist; pIC50 6.0; human; PMID 11897676)
28. BIM 23627 (antagonist; pIC50 5.6; human; PMID 11897676)
29. SRA880 (antagonist, selective; pKd 8.0-8.1; human; PMID 15135911)
30. [D-Tyr8]CYN 154806 (antagonist; pKi 5.0-5.3; human; PMID 12616335)
31. [L-Tyr8]CYN 154806 (antagonist; pKi 5.7-5.9; human; PMID 12616335)